# argininosuccinate synthase (Argininosuccinate synthase, ARG1, UniProt P22768)

Organism: Saccharomyces cerevisiae S288C
EC: 6.3.4.5
Copies in the complex: 4

## Function
Catalyzes the eighth step in arginine biosynthesis. Also has a catabolic function as the first enzyme of citrulline utilization as nitrogen source via arginine and the reactions involved in the arginase pathway.

## Reactions catalysed
Adenosine triphosphate + Citrulline + L-Aspartic acid => Pyrophosphate + Adenosine monophosphate + Argininosuccinic acid